Biosynthesis of antibiotics in Sungouiella intermedia (part 2 of 2)
Subsystem of sintGEM, a genome-scale metabolic model of Sungouiella intermedia. It holds 272 reactions and 166 genes.

134. acetylglutamate kinase, EC 1.2.1.38, 2.7.2.8
   ATP + N-acetyl-L-glutamate => ADP + N-acetyl-L-gamma-glutamyl phosphate  (mitochondrion)
   Genes: YER069W
   KEGG R02649; MetaNetX MNXR95256

135. N-acetyl-g-glutamyl-phosphate reductase, EC 1.2.1.38, 2.7.2.8
   H+ + N-acetyl-L-gamma-glutamyl phosphate + NADPH => 2-acetamido-5-oxopentanoate + NADP(+) + phosphate  (mitochondrion)
   Genes: YER069W
   KEGG R03443; MetaNetX MNXR95530

136. aldehyde dehydrogenase (acetylaldehyde, NADP), EC 1.2.1.5
   acetaldehyde + H2O + NADP(+) => acetate + 2 H+ + NADPH  (mitochondrion)
   Genes: YER073W
   Evidence: PMID 15256563
   KEGG R00711; MetaNetX MNXR95750

137. acetyl-CoA synthetase, EC 6.2.1.1
   acetate + ATP + CoA => acetyl-CoA + AMP + diphosphate  (mitochondrion)
   Genes: YAL054C or YAL054C
   KEGG R00235; MetaNetX MNXR95413

138. acetyl-CoA C-acetyltransferase, EC 2.3.1.9
   2 acetyl-CoA <=> acetoacetyl-CoA + CoA  (mitochondrion)
   Genes: YPL028W
   MetaNetX MNXR95194

139. hydroxymethylglutaryl CoA synthase, EC 2.3.3.10
   acetoacetyl-CoA + acetyl-CoA + H2O => 3-hydroxy-3-methylglutaryl-CoA + CoA + H+  (mitochondrion)
   Genes: YML126C
   KEGG R01978; MetaNetX MNXR107257

140. citrate synthase, EC 2.3.3.1
   acetyl-CoA + H2O + oxaloacetate => citrate + CoA + H+  (mitochondrion)
   Genes: YNR001C
   Evidence: PMID 9140965
   MetaNetX MNXR96920

141. citrate to cis-aconitate(3-), EC 4.2.1.3
   citrate <=> cis-aconitate + H2O  (mitochondrion)
   Genes: YJL200C or YJL200C
   Evidence: PMID 21623372
   KEGG R01325; MetaNetX MNXR95386

142. cis-aconitate(3-) to isocitrate, EC 4.2.1.3
   cis-aconitate + H2O <=> isocitrate  (mitochondrion)
   Genes: YJL200C or YJL200C
   Evidence: PMID 21623372
   KEGG R01900; MetaNetX MNXR95387

143. isocitrate dehydrogenase (NAD+), EC 1.1.1.41
   isocitrate + NAD => 2-oxoglutarate + CO2 + NADH  (mitochondrion)
   Genes: YNL037C and YOR136W
   Evidence: PMID 1644826
   KEGG R00709; MetaNetX MNXR100782

144. oxoglutarate dehydrogenase (lipoamide), EC 1.2.4.2, 1.8.1.4, 2.3.1.61
   2-oxoglutarate + H+ + lipoamide => CO2 + S(8)-succinyldihydrolipoamide  (mitochondrion)
   Genes: YDR148C and YFL018C and YIL125W
   Evidence: PMID 10224250
   MetaNetX MNXR95657

145. oxoglutarate dehydrogenase (dihydrolipoamide S-succinyltransferase), EC 1.2.4.2, 1.8.1.4, 2.3.1.61
   CoA + S(8)-succinyldihydrolipoamide => dihydrolipoamide + succinyl-CoA  (mitochondrion)
   Genes: YDR148C and YFL018C and YIL125W
   Evidence: PMID 2178788
   MetaNetX MNXR95656

146. glycine-cleavage complex (lipoamide), EC 1.2.4.2, 1.4.4.2, 1.8.1.4, 2.1.2.10, 2.3.1.61
   dihydrolipoamide + NAD => H+ + lipoamide + NADH  (mitochondrion)
   Genes: (YAL044C and YDR019C and YFL018C and YMR189W) or (YDR148C and YFL018C and YIL125W)
   KEGG R01698; MetaNetX MNXR100066

147. glycine-cleavage complex (lipoamide), EC 1.4.4.2, 1.8.1.4, 2.1.2.10
   H+ + L-glycine + lipoamide => CO2 + S(8)-aminomethyldihydrolipoamide  (mitochondrion)
   Genes: YAL044C and YDR019C and YFL018C and YMR189W
   MetaNetX MNXR100065

148. glycine-cleavage system (lipoamide), EC 1.4.4.2, 1.8.1.4, 2.1.2.10
   S(8)-aminomethyldihydrolipoamide + THF => 5,10-methylenetetrahydrofolate + ammonium + dihydrolipoamide  (mitochondrion)
   Genes: YAL044C and YDR019C and YFL018C and YMR189W

149. glycine hydroxymethyltransferase, EC 2.1.2.1
   L-serine + THF <=> 5,10-methylenetetrahydrofolate + H2O + L-glycine  (mitochondrion)
   Genes: YBR263W or YBR263W
   Evidence: PMID 22672422, 8852837
   KEGG R00945; MetaNetX MNXR100142

150. glycine cleavage system, EC 1.4.4.2, 1.8.1.4, 2.1.2.10
   L-glycine + NAD + THF => 5,10-methylenetetrahydrofolate + ammonium + CO2 + NADH  (mitochondrion)
   Genes: YAL044C and YDR019C and YFL018C and YMR189W

151. glycine-cleavage complex (lipoylprotein), EC 1.4.4.2, 1.8.1.4, 2.1.2.10
   H+ + L-glycine + lipoylprotein => CO2 + S(8)-aminomethyldihydrolipoylprotein  (mitochondrion)
   Genes: YAL044C and YDR019C and YFL018C and YMR189W
   KEGG R03425; MetaNetX MNXR100067

152. glycine-cleavage complex (lipoylprotein), EC 1.4.4.2, 1.8.1.4, 2.1.2.10
   S(8)-aminomethyldihydrolipoylprotein + THF => 5,10-methylenetetrahydrofolate + ammonium + dihydrolipoylprotein  (mitochondrion)
   Genes: YAL044C and YDR019C and YFL018C and YMR189W

153. glycine-cleavage complex (lipoylprotein), EC 1.4.4.2, 1.8.1.4, 2.1.2.10
   dihydrolipoylprotein + NAD => H+ + lipoylprotein + NADH  (mitochondrion)
   Genes: YAL044C and YDR019C and YFL018C and YMR189W
   KEGG R03815; MetaNetX MNXR100069

154. succinate-CoA ligase (ADP-forming), EC 6.2.1.5
   ADP + phosphate + succinyl-CoA => ATP + CoA + succinate  (mitochondrion)
   Genes: YGR244C and YOR142W
   Evidence: PMID 9874242
   KEGG R00405; MetaNetX MNXR104635

155. succinate dehydrogenase (ubiquinone-6), EC 1.3.5.1
   succinate + ubiquinone-6 <=> fumarate + ubiquinol-6  (mitochondrion)
   Genes: (YDR178W and YKL148C and YKL141W and YLL041C) or (YDR178W and YKL148C and YKL141W and YLL041C)
   Evidence: PMID 9929002
   MetaNetX MNXR104627

156. fumarase, EC 4.2.1.2
   fumarate + H2O <=> (S)-malate  (mitochondrion)
   Genes: YPL262W
   Evidence: PMID 9627400
   KEGG R01082; MetaNetX MNXR99705

157. malate dehydrogenase, EC 1.1.1.37
   (S)-malate + NAD <=> H+ + NADH + oxaloacetate  (mitochondrion)
   Genes: YKL085W
   Evidence: PMID 9175438
   KEGG R00342; MetaNetX MNXR101439

158. valine transaminase, mitochondiral, EC 2.6.1.42
   2-oxoglutarate + L-valine <=> 3-methyl-2-oxobutanoate + L-glutamate  (mitochondrion)
   Genes: YHR208W
   Evidence: PMID 9748245
   KEGG R01214; MetaNetX MNXR96230

159. ornithine transacetylase, EC 2.3.1.1, 2.3.1.35
   L-glutamate + N(2)-acetyl-L-ornithine => N-acetyl-L-glutamate + ornithine  (mitochondrion)
   Genes: YMR062C
   MetaNetX MNXR102221

160. homocitrate synthase, EC 2.3.3.14
   2-oxoglutarate + acetyl-CoA + H2O => CoA + H+ + homocitrate  (mitochondrion)
   Genes: YDL131W or YDL131W
   MetaNetX MNXR106445

161. 2-methylcitrate dehydratase, EC 4.2.1.36
   homocitrate <=> but-1-ene-1,2,4-tricarboxylic acid + H2O  (mitochondrion)
   Genes: YDR234W or YDR234W
   Evidence: PMID 5908136
   KEGG R03444; MetaNetX MNXR108174

162. homoacontinate hydratase, EC 4.2.1.36
   but-1-ene-1,2,4-tricarboxylic acid + H2O <=> homoisocitrate  (mitochondrion)
   Genes: YDR234W or YJL200C or YJL200C or YDR234W
   Evidence: PMID 2507177
   KEGG R04371; MetaNetX MNXR100552

163. homoisocitrate dehydrogenase, EC 1.1.1.87
   homoisocitrate + NAD => 2-oxoadipic acid + CO2 + H+ + NADH  (mitochondrion)
   Genes: YIL094C
   Evidence: PMID 10714900
   MetaNetX MNXR107239

164. isocitrate dehydrogenase, EC 1.1.1.42
   isocitrate + NADP(+) => 2-oxoglutarate + CO2 + NADPH  (mitochondrion)
   Genes: YDL066W or YDL066W
   Evidence: PMID 1989987, 8099357
   KEGG R00267; MetaNetX MNXR100781

165. aldehyde dehydrogenase (indole-3-acetaldehyde, NADP), EC 1.2.1.5
   H2O + indol-3-ylacetaldehyde + NADP(+) => 2 H+ + indole-3-acetate + NADPH  (mitochondrion)
   Genes: YER073W
   Evidence: PMID 9675847
   MetaNetX MNXR95746

166. 3',5'-bisphosphate nucleotidase, EC 3.1.3.7
   adenosine 3',5'-bismonophosphate + H2O => AMP + phosphate  (cytoplasm)
   Genes: YOL064C
   Evidence: PMID 7809627
   KEGG R00188; MetaNetX MNXR96321

167. acetolactate synthase, EC 2.2.1.6
   H+ + 2 pyruvate => 2-acetyllactic acid + CO2  (mitochondrion)
   Genes: (YCL009C and YMR108W) or YMR108W
   Evidence: PMID 8972574
   KEGG R00006; MetaNetX MNXR106335

168. acetohydroxy acid isomeroreductase, EC 1.1.1.86
   2-acetyllactic acid + H+ + NADPH => (R)-2,3-dihydroxy-3-methylbutanoate + NADP(+)  (mitochondrion)
   Genes: YLR355C
   Evidence: PMID 8972574

169. dihydroxy-acid dehydratase (2,3-dihydroxy-3-methylbutanoate), EC 4.2.1.9
   (R)-2,3-dihydroxy-3-methylbutanoate => 3-methyl-2-oxobutanoate + H2O  (mitochondrion)
   Genes: YJR016C
   Evidence: PMID 14576278
   KEGG R04441; MetaNetX MNXR97358

170. acetyl-CoA C-acyltransferase (palmitoyl-CoA), EC 2.3.1.16
   3-oxooctadecanoyl-CoA + CoA => acetyl-CoA + palmitoyl-CoA  (peroxisome)
   Genes: YIL160C
   MetaNetX MNXR95204

171. citrate synthase, peroxisomal, EC 2.3.3.16
   acetyl-CoA + H2O + oxaloacetate => citrate + CoA + H+  (peroxisome)
   Genes: YNR001C
   Evidence: PMID 10587442
   MetaNetX MNXR96920

172. acetyl-CoA C-acyltransferase (tetracosanoyl-CoA), EC 2.3.1.16
   3-oxohexacosanoyl-CoA + CoA => acetyl-CoA + tetracosanoyl-CoA  (peroxisome)
   Genes: YIL160C
   MetaNetX MNXR124343

173. acetyl-CoA C-acyltransferase (myristoyl-CoA), EC 2.3.1.16
   3-oxopalmitoyl-CoA + CoA => acetyl-CoA + myristoyl-CoA  (peroxisome)
   Genes: YIL160C
   KEGG R03991; MetaNetX MNXR95203

174. acetyl-CoA C-acyltransferase (lauroyl-CoA), EC 2.3.1.16
   3-oxotetradecanoyl-CoA + CoA => acetyl-CoA + lauroyl-CoA  (peroxisome)
   Genes: YIL160C
   KEGG R03858; MetaNetX MNXR95201

175. acetyl-CoA C-acyltransferase (octanoyl-CoA), EC 2.3.1.16
   3-oxodecanoyl-CoA + CoA => acetyl-CoA + octanoyl-CoA  (peroxisome)
   Genes: YIL160C
   KEGG R03778; MetaNetX MNXR95198

176. acetyl-CoA C-acyltransferase (decanoyl-CoA), EC 2.3.1.16
   3-oxolauroyl-CoA + CoA => acetyl-CoA + decanoyl-CoA  (peroxisome)
   Genes: YIL160C
   KEGG R04742; MetaNetX MNXR95200

177. acetyl-CoA synthetase nuclear, EC 6.2.1.1
   acetate + ATP + CoA => acetyl-CoA + AMP + diphosphate  (nucleus)
   Genes: YAL054C or YAL054C
   Evidence: PMID 16857587
   KEGG R00235; MetaNetX MNXR95413

178. homocitrate synthase, EC 2.3.3.14
   2-oxoglutarate + acetyl-CoA + H2O => CoA + H+ + homocitrate  (nucleus)
   Genes: YDL131W or YDL131W
   KEGG R00271; MetaNetX MNXR106445

179. adenosine monophosphate deaminase, EC 3.5.4.6
   AMP + H+ + H2O => ammonium + IMP  (cytoplasm)
   Genes: YML035C
   MetaNetX MNXR95824

180. adenylate kinase, EC 2.7.4.3
   AMP + ATP => 2 ADP  (cytoplasm)
   Genes: YDL166C or YDR226W
   KEGG R00127; MetaNetX MNXR95450

181. adenylosuccinate lyase, EC 4.3.2.2
   adenylo-succinate <=> AMP + fumarate  (cytoplasm)
   Genes: YLR359W
   KEGG R01083; MetaNetX MNXR95493

182. argininosuccinate lyase, EC 4.3.2.1
   (N(omega)-L-arginino)succinic acid <=> fumarate + L-arginine  (cytoplasm)
   Genes: YHR019C or YHR019C
   KEGG R01086; MetaNetX MNXR95948

183. fumarase, cytoplasmic, EC 4.2.1.2
   fumarate + H2O <=> (S)-malate  (cytoplasm)
   Genes: YPL262W
   Evidence: PMID 11585823, 20231875
   KEGG R01082; MetaNetX MNXR99705

184. arginase, EC 3.5.3.1
   H2O + L-arginine => ornithine + urea  (cytoplasm)
   Genes: YPL111W
   MetaNetX MNXR95945

185. ornithine carbamoyltransferase, EC 2.1.3.3
   carbamoyl phosphate + ornithine => H+ + L-citrulline + phosphate  (cytoplasm)
   Genes: YJL088W
   MetaNetX MNXR102137

186. argininosuccinate synthase, EC 6.3.4.5
   ATP + L-aspartate + L-citrulline <=> (N(omega)-L-arginino)succinic acid + AMP + diphosphate + H+  (cytoplasm)
   Genes: YOL058W
   Evidence: PMID 35347
   KEGG R01954; MetaNetX MNXR95949

187. ornithine decarboxylase, EC 4.1.1.17
   H+ + ornithine => CO2 + putrescine  (cytoplasm)
   Genes: YKL184W
   MetaNetX MNXR102209

188. mitochondrial alcohol dehydrogenase, EC 1.1.1.1
   acetaldehyde + H+ + NADH => ethanol + NAD  (mitochondrion)
   Genes: YMR083W or YMR083W or YMR083W
   Evidence: PMID 12499363
   KEGG R00754; MetaNetX MNXR95725

189. aldehyde dehydrogenase (2-methylbutanol, NAD), EC 1.1.1.1
   2-methylbutanal + H+ + NADH => 2-methylbutanol + NAD  (mitochondrion)
   Genes: YMR083W or YMR083W or YMR083W
   Evidence: PMID 12499363
   MetaNetX MNXR95716

190. aldehyde dehydrogenase (2-phenylethanol, NAD), EC 1.1.1.-, 1.1.1.1, 1.1.1.284
   H+ + NADH + phenylacetaldehyde => 2-phenylethanol + NAD  (cytoplasm)
   Genes: YMR083W or YMR083W or YMR083W or YDL168W
   Evidence: PMID 12702265
   KEGG R02611; MetaNetX MNXR95722

191. aldehyde dehydrogenase (2-phenylethanol, NAD), EC 1.1.1.1
   H+ + NADH + phenylacetaldehyde => 2-phenylethanol + NAD  (mitochondrion)
   Genes: YMR083W or YMR083W or YMR083W
   Evidence: PMID 12499363
   KEGG R02611; MetaNetX MNXR95722

192. aldehyde dehydrogenase (2-phenylethanol, NADP), EC 1.1.1.2
   H+ + NADPH + phenylacetaldehyde => 2-phenylethanol + NADP(+)  (cytoplasm)
   Genes: YCR105W or YCR105W
   Evidence: PMID 11742541, 12423374
   MetaNetX MNXR95723

193. aldehyde dehydrogenase (acetylaldehyde, NAD), EC 1.2.1.5
   acetaldehyde + H2O + NAD => acetate + 2 H+ + NADH  (mitochondrion)
   Genes: YER073W
   Evidence: PMID 15256563
   KEGG R00710; MetaNetX MNXR95749

194. aldehyde dehydrogenase (indole-3-acetaldehyde, NAD), EC 1.2.1.5
   H2O + indol-3-ylacetaldehyde + NAD => 2 H+ + indole-3-acetate + NADH  (mitochondrion)
   Genes: YER073W
   KEGG R02678; MetaNetX MNXR95744

195. aldehyde dehydrogenase (isoamyl alcohol, NAD), EC 1.1.1.1
   3-methylbutanal + H+ + NADH => isoamylol + NAD  (mitochondrion)
   Genes: YMR083W or YMR083W or YMR083W
   Evidence: PMID 12499363
   KEGG R05685; MetaNetX MNXR95720

196. aldehyde dehydrogenase (isobutyl alcohol, NAD), EC 1.1.1.1
   H+ + isobutyraldehyde + NADH => isobutanol + NAD  (mitochondrion)
   Genes: YMR083W or YMR083W or YMR083W
   Evidence: PMID 12499363
   MetaNetX MNXR95718

197. aldehyde dehydrogenase (tryptophol, NAD), EC 1.1.1.1
   H+ + indol-3-ylacetaldehyde + NADH => NAD + tryptophol  (mitochondrion)
   Genes: YMR083W or YMR083W or YMR083W
   Evidence: PMID 12499363
   KEGG R02679; MetaNetX MNXR95724

198. Aminobutyraldehyde dehydrogenase, EC 1.2.1.5
   4-aminobutanal + H2O + NAD => gamma-aminobutyrate + 2 H+ + NADH  (mitochondrion)
   Genes: YER073W
   KEGG R02549; MetaNetX MNXR95191

199. aspartate kinase, EC 2.7.2.4
   ATP + L-aspartate => 4-phospho-L-aspartate + ADP  (cytoplasm)
   Genes: YER052C
   Evidence: PMID 9315655
   KEGG R00480; MetaNetX MNXR96085

200. aspartate-semialdehyde dehydrogenase, EC 1.2.1.11
   4-phospho-L-aspartate + H+ + NADPH => L-aspartate 4-semialdehyde + NADP(+) + phosphate  (cytoplasm)
   Genes: YDR158W
   Evidence: PMID 2570346
   KEGG R02291; MetaNetX MNXR96039

201. homoserine dehydrogenase (NADH), EC 1.1.1.3
   H+ + L-aspartate 4-semialdehyde + NADH => L-homoserine + NAD  (cytoplasm)
   Genes: YJR139C
   Evidence: PMID 8500624, 11341914
   KEGG R01775; MetaNetX MNXR100734

202. homoserine dehydrogenase (NADP), EC 1.1.1.3
   H+ + L-aspartate 4-semialdehyde + NADPH => L-homoserine + NADP(+)  (cytoplasm)
   Genes: YJR139C
   Evidence: PMID 8500624
   KEGG R01775; MetaNetX MNXR100734

203. C-s24 sterol reductase, EC 1.3.1.71
   ergosta-5,7,22,24(28)-tetraen-3beta-ol + H+ + NADPH => ergosterol + NADP(+)  (endoplasmic reticulum)
   Genes: YGL012W
   KEGG R05641; MetaNetX MNXR96407

204. CAAX farnesyltransferase, EC 2.5.1.58
   4-hydroxybenzoate + nonaprenyl diphosphate <=> diphosphate + 2 H+ + nonaprenyl 4-hydroxybenzoate  (cytoplasm)
   Genes: YDL090C and YKL019W
   Evidence: PMID 1763050
   KEGG R07273; MetaNetX MNXR110956

205. catalase, EC 1.11.1.6
   2 hydrogen peroxide => 2 H2O + oxygen  (peroxisome)
   Genes: YDR256C
   Evidence: PMID 9931255
   MetaNetX MNXR96455

206. citrate to cis-aconitate(3-), cytoplasmic, EC 4.2.1.3
   citrate <=> cis-aconitate + H2O  (cytoplasm)
   Genes: YJL200C or YJL200C
   Evidence: PMID 15975908
   KEGG R01325; MetaNetX MNXR95386

207. cis-aconitate(3-) to isocitrate, EC 4.2.1.3
   cis-aconitate + H2O <=> isocitrate  (cytoplasm)
   Genes: YJL200C or YJL200C
   Evidence: PMID 15975908
   MetaNetX MNXR95387

208. cysteine synthase, EC 2.5.1.47, 2.5.1.49
   hydrogen sulfide + O-acetyl-L-serine => acetate + H+ + L-cysteine  (cytoplasm)
   Genes: YLR303W
   Evidence: PMID 21623372, 7765825
   KEGG R00897; MetaNetX MNXR97007

209. formaldehyde dehydrogenase, EC 1.1.1.-, 1.1.1.1, 1.1.1.284
   formaldehyde + glutathione + NAD => H+ + NADH + S-formylglutathione  (cytoplasm)
   Genes: YDL168W
   MetaNetX MNXR99236

210. hexokinase (D-fructose:ATP), EC 2.7.1.1
   ATP + D-fructose => ADP + D-fructose 6-phosphate + H+  (cytoplasm)
   Genes: YLR446W or YGL253W
   KEGG R00760; MetaNetX MNXR106668

211. hexokinase (D-glucose:ATP), EC 2.7.1.1, 2.7.1.2
   ATP + D-glucose => ADP + D-glucose 6-phosphate + H+  (cytoplasm)
   Genes: YLR446W or YDR516C or YGL253W
   Evidence: PMID 6394965
   KEGG R00299; MetaNetX MNXR100612

212. myo-inositol-1-phosphate synthase, EC 5.5.1.4
   D-glucose 6-phosphate => 1D-myo-inositol 1-phosphate  (cytoplasm)
   Genes: YJL153C
   MetaNetX MNXR101571

213. phosphoglucomutase, EC 5.4.2.2
   D-glucose 6-phosphate <=> D-glucose 1-phosphate  (cytoplasm)
   Genes: YKL127W
   Evidence: PMID 18042468, 8119301
   KEGG R08639; MetaNetX MNXR102548

214. UTP-glucose-1-phosphate uridylyltransferase, EC 2.7.7.9
   D-glucose 1-phosphate + H+ + UTP <=> diphosphate + UDP-D-glucose  (cytoplasm)
   Genes: YKL035W
   Evidence: PMID 7588797
   KEGG R00289; MetaNetX MNXR100022

215. UDPglucose 4-epimerase, EC 5.1.3.2, 5.1.3.3
   UDP-D-glucose <=> UDP-D-galactose  (cytoplasm)
   Genes: YBR019C or YBR019C
   MetaNetX MNXR105057

216. hexokinase (D-mannose:ATP), EC 2.7.1.1
   ATP + D-mannose => ADP + D-mannose 6-phosphate + H+  (cytoplasm)
   Genes: YLR446W or YGL253W
   KEGG R01326; MetaNetX MNXR95795

217. phosphomannomutase, EC 5.4.2.8
   D-mannose 1-phosphate <=> D-mannose 6-phosphate  (cytoplasm)
   Genes: YFL045C
   KEGG R01818; MetaNetX MNXR101729

218. isocitrate dehydrogenase (NADP+), peroxisomal, EC 1.1.1.42
   isocitrate + NADP(+) => 2-oxoglutarate + CO2 + NADPH  (peroxisome)
   Genes: YDL066W or YDL066W
   Evidence: PMID 9175438
   KEGG R00267; MetaNetX MNXR100781

219. aspartate transaminase, EC 2.6.1.1
   2-oxoglutarate + L-aspartate <=> L-glutamate + oxaloacetate  (peroxisome)
   Genes: YLR027C
   Evidence: PMID 9288922
   KEGG R00355; MetaNetX MNXR96079

220. tyrosine transaminase, EC 2.6.1.1
   3-(4-hydroxyphenyl)pyruvate + L-glutamate => 2-oxoglutarate + L-tyrosine  (peroxisome)
   Genes: YLR027C
   KEGG R00734; MetaNetX MNXR105000

221. L-erythro-4-hydroxyglutamate:2-oxoglutarate aminotransferase, EC 2.6.1.1
   2-oxoglutarate + erythro-4-hydroxy-L-glutamic acid => 4-hydroxy-2-oxoglutarate + L-glutamate  (peroxisome)
   Genes: YLR027C
   MetaNetX MNXR97908

222. malate dehydrogenase, peroxisomal, EC 1.1.1.37
   (S)-malate + NAD <=> H+ + NADH + oxaloacetate  (peroxisome)
   Genes: YDL078C
   Evidence: PMID 9175438
   KEGG R00342; MetaNetX MNXR101439

223. itaconate-CoA ligase (ADP-forming), EC 6.2.1.5
   ATP + CoA + itaconate <=> ADP + itaconyl-CoA + phosphate  (mitochondrion)
   Genes: YGR244C and YOR142W
   Evidence: PMID 9874242
   KEGG R02404; MetaNetX MNXR100884

224. L-allo-threonine aldolase, EC 4.1.2.48
   L-allothreonine => acetaldehyde + L-glycine  (cytoplasm)
   Genes: YEL046C or YEL046C
   Evidence: PMID 9151955
   KEGG R06171; MetaNetX MNXR104834

225. L-hydroxyproline reductase (NADP), EC 1.5.1.2
   1-pyrroline-3-hydroxy-5-carboxylic acid + 2 H+ + NADPH => L-proline + NADP(+)  (cytoplasm)
   Genes: YER023W
   KEGG R03293; MetaNetX MNXR100699

226. L-threonine deaminase, EC 4.3.1.17, 4.3.1.19
   L-threonine => 2-oxobutanoate + ammonium  (cytoplasm)
   Genes: YCL064C or YCL064C
   Evidence: PMID 1628804
   MetaNetX MNXR104714

227. L-threonine deaminase, EC 4.3.1.19
   L-threonine => 2-oxobutanoate + ammonium  (mitochondrion)
   Genes: YER086W
   Evidence: PMID 3289762
   MetaNetX MNXR104714

228. 2-aceto-2-hydroxybutanoate synthase, EC 2.2.1.6
   2-oxobutanoate + H+ + pyruvate => (S)-2-acetyl-2-hydroxybutanoate + CO2  (mitochondrion)
   Genes: (YCL009C and YMR108W) or YMR108W
   Evidence: PMID 8972574
   KEGG R08648; MetaNetX MNXR95260

229. ketol-acid reductoisomerase (2-aceto-2-hydroxybutanoate), EC 1.1.1.86
   (S)-2-acetyl-2-hydroxybutanoate + H+ + NADPH => (2R,3R)-2,3-dihydroxy-3-methylpentanoate + NADP(+)  (mitochondrion)
   Genes: YLR355C
   Evidence: PMID 3027658
   MetaNetX MNXR100902

230. dihydroxy-acid dehydratase (2,3-dihydroxy-3-methylpentanoate), EC 4.2.1.9
   (2R,3R)-2,3-dihydroxy-3-methylpentanoate => (S)-3-methyl-2-oxopentanoate + H2O  (mitochondrion)
   Genes: YJR016C
   Evidence: PMID 14576278
   KEGG R05070; MetaNetX MNXR97359

231. lanosterol synthase, EC 5.4.99.7
   (S)-2,3-epoxysqualene => lanosterol  (cytoplasm)
   Genes: YHR072W
   KEGG R03199; MetaNetX MNXR101117

232. cytochrome P450 lanosterol 14-alpha-demethylase (NADP), EC 1.14.13.70, 1.6.2.4
   2 H+ + lanosterol + 3 NADPH + 3 oxygen => 4,4-dimethyl-5alpha-cholesta-8,14,24-trien-3beta-ol + formate + 4 H2O + 3 NADP(+)  (cytoplasm)
   Genes: YHR007C and YHR042W
   Evidence: PMID 10622712
   KEGG R05640; MetaNetX MNXR109729

233. C-14 sterol reductase, EC 1.3.1.70
   4,4-dimethyl-5alpha-cholesta-8,14,24-trien-3beta-ol + H+ + NADPH => 14-demethyllanosterol + NADP(+)  (cytoplasm)
   Genes: YNL280C
   KEGG R05639; MetaNetX MNXR109728

234. C-4 sterol methyl oxidase (4,4-dimethylzymosterol), EC 1.14.13.72
   14-demethyllanosterol + 3 H+ + 3 NADPH + 3 oxygen => 4beta-methylzymosterol-4alpha-carboxylic acid + 4 H2O + 3 NADP(+)  (cytoplasm)
   Genes: YGR060W or YGR060W
   KEGG R07509; MetaNetX MNXR111130

235. C-3 sterol dehydrogenase (4-methylzymosterol), EC 1.1.1.170
   4beta-methylzymosterol-4alpha-carboxylic acid + NAD => 3-dehydro-4-methylzymosterol + CO2 + H+ + NADH  (cytoplasm)
   Genes: YGL001C
   MetaNetX MNXR128630

236. C-3 sterol keto reductase (4-methylzymosterol), EC 1.1.1.270
   3-dehydro-4-methylzymosterol + H+ + NADPH => 4alpha-methylzymosterol + NADP(+)  (cytoplasm)
   Genes: YLR100W
   KEGG R07495; MetaNetX MNXR111123

237. C-4 methyl sterol oxidase, EC 1.14.13.72
   4alpha-methylzymosterol + H+ + NADPH + oxygen => H2O + NADP(+) + zymosterol intermediate 1a  (cytoplasm)
   Genes: YGR060W or YGR060W
   MetaNetX MNXR128521

238. C-4 methyl sterol oxidase, EC 1.14.13.72
   H+ + NADPH + oxygen + zymosterol intermediate 1a => 2 H2O + NADP(+) + zymosterol intermediate 1b  (cytoplasm)
   Genes: YGR060W or YGR060W
   MetaNetX MNXR128522

239. C-4 methyl sterol oxidase, EC 1.14.13.72
   H+ + NADPH + oxygen + zymosterol intermediate 1b => H2O + NADP(+) + zymosterol intermediate 1c  (cytoplasm)
   Genes: YGR060W or YGR060W
   Evidence: PMID 22194828

240. nucleoside diphosphate kinase, EC 2.7.4.6
   ATP + dADP => ADP + dATP  (cytoplasm)
   Genes: YKL067W
   KEGG R01137; MetaNetX MNXR101940

241. nucleoside diphosphate kinase, EC 2.7.4.6
   ATP + dCDP => ADP + dCTP  (cytoplasm)
   Genes: YKL067W
   KEGG R02326; MetaNetX MNXR101939

242. nucleoside diphosphate kinase, EC 2.7.4.6
   ATP + dGDP => ADP + dGTP  (cytoplasm)
   Genes: YKL067W
   KEGG R01857; MetaNetX MNXR96118

243. nucleoside diphosphate kinase, EC 2.7.4.6
   ATP + dTDP => ADP + dTTP  (cytoplasm)
   Genes: YKL067W
   KEGG R02093; MetaNetX MNXR101937

244. nucleoside diphosphate kinase, EC 2.7.4.6
   ATP + GDP => ADP + GTP  (cytoplasm)
   Genes: YKL067W
   KEGG R00330; MetaNetX MNXR96119

245. nucleoside diphosphate kinase, EC 2.7.4.6
   ATP + IDP => ADP + ITP  (cytoplasm)
   Genes: YKL067W
   KEGG R00722; MetaNetX MNXR101941

246. nucleoside diphosphate kinase, EC 2.7.4.6
   ATP + dIDP <=> ADP + dITP  (cytoplasm)
   Genes: YKL067W
   KEGG R03530; MetaNetX MNXR101934

247. nucleoside diphosphate kinase, EC 2.7.4.6
   ATP + dUDP <=> ADP + dUTP  (cytoplasm)
   Genes: YKL067W
   KEGG R02331; MetaNetX MNXR101938

248. nucleoside-diphosphate kinase (ATP:UDP), EC 2.7.4.6
   ATP + UDP => ADP + UTP  (cytoplasm)
   Genes: YKL067W
   KEGG R00156; MetaNetX MNXR101935

249. UDP-N-acetylglucosamine diphosphorylase, EC 2.7.7.23
   H+ + N-acetyl-alpha-D-glucosamine 1-phosphate + UTP <=> diphosphate + UDP-N-acetyl-alpha-D-glucosamine  (cytoplasm)
   Genes: YDL103C
   Evidence: PMID 16408321
   KEGG R00416; MetaNetX MNXR106519

250. phosphoacetylglucosamine mutase, EC 5.4.2.3
   N-acetyl-D-glucosamine 6-phosphate <=> N-acetyl-alpha-D-glucosamine 1-phosphate  (cytoplasm)
   Genes: YEL058W
   Evidence: PMID 8174553
   KEGG R08193; MetaNetX MNXR111765

251. phosphoribosyl amino imidazolesuccinocarbozamide synthetase, EC 6.3.2.6
   ATP + L-aspartate + phosphoribosyl-carboxy-aminoimidazole => 5'-phosphoribosyl-4-(N-succinocarboxamide)-5-aminoimidazole + ADP + H+ + phosphate  (cytoplasm)
   Genes: YAR015W
   KEGG R04591; MetaNetX MNXR108987

252. adenylosuccinate lyase (AICAR), EC 4.3.2.2
   5'-phosphoribosyl-4-(N-succinocarboxamide)-5-aminoimidazole => AICAR + fumarate  (cytoplasm)
   Genes: YLR359W
   KEGG R04559; MetaNetX MNXR108966

253. proline oxidase (NAD), EC 1.5.5.2
   FAD + L-proline => 1-pyrroline-5-carboxylate + FADH2  (mitochondrion)
   Genes: YLR142W
   MetaNetX MNXR103187

254. pyrroline-5-carboxylate reductase, EC 1.5.1.2
   1-pyrroline-5-carboxylate + 2 H+ + NADPH => L-proline + NADP(+)  (cytoplasm)
   Genes: YER023W
   MetaNetX MNXR102302

255. sulfate adenylyltransferase, EC 2.7.7.4
   ATP + H+ + sulphate => 5'-adenylyl sulfate + diphosphate  (cytoplasm)
   Genes: YJR010W
   Evidence: PMID 197388
   KEGG R00529; MetaNetX MNXR104240

256. tetrahydrofolate aminomethyltransferase, EC 1.4.4.2, 1.8.1.4, 2.1.2.10
   5,10-methenyl-THF + H2O => 5-formyltetrahydrofolic acid + H+  (mitochondrion)
   Genes: YAL044C and YDR019C and YFL018C and YMR189W
   MetaNetX MNXR99614

257. threonine aldolase, EC 4.1.2.48
   L-threonine => acetaldehyde + L-glycine  (cytoplasm)
   Genes: YEL046C or YEL046C
   Evidence: PMID 9151955
   KEGG R00751; MetaNetX MNXR104833

258. 3-oxoacyl-ACP reductase (3-hydroxybutanoyl-ACP), EC 1.1.1.100
   H+ + NADPH + acetoacetyl-ACP => NADP(+) + 3-hydroxybutanoyl-ACP  (mitochondrion)
   Genes: YKL055C
   Evidence: PMID 9388293

259. 3-oxoacyl-ACP reductase (3-hydroxyhexanoyl-ACP), EC 1.1.1.100
   H+ + NADPH + 3-oxo-hexanoyl-ACP => NADP(+) + 3-hydroxyhexanoyl-ACP  (mitochondrion)
   Genes: YKL055C
   Evidence: PMID 9388293

260. 3-oxoacyl-ACP reductase (3-hydroxyoctanoyl-ACP), EC 1.1.1.100
   H+ + NADPH + 3-oxo-octanoyl-ACP => NADP(+) + 3-hydroxyoctanoyl-ACP  (mitochondrion)
   Genes: YKL055C
   Evidence: PMID 9388293

261. acetyl-CoA C-acyltransferase (acetyl-CoA), EC 2.3.1.16
   CoA + acetoacetyl-CoA => 2 acetyl-CoA  (peroxisome)
   Genes: YIL160C
   Evidence: PMID 12697341
   MetaNetX MNXR95194

262. acetyl-CoA C-acyltransferase (butanoyl-CoA), EC 2.3.1.16
   CoA + 3-oxohexanoyl-CoA => acetyl-CoA + butanoyl-CoA  (peroxisome)
   Genes: YIL160C
   Evidence: PMID 12697341

263. acetyl-CoA C-acyltransferase (hexanoyl-CoA), EC 2.3.1.16
   CoA + 3-oxooctanoyl-CoA => acetyl-CoA + hexanoyl-CoA  (peroxisome)
   Genes: YIL160C
   Evidence: PMID 12697341

264. acetyl-CoA C-acyltransferase (stearoyl-CoA), EC 2.3.1.16
   CoA + 3-oxoicosanoyl-CoA => acetyl-CoA + stearoyl-CoA  (peroxisome)
   Genes: YIL160C
   Evidence: PMID 12697341

265. acetyl-CoA C-acyltransferase (icosanoyl-CoA), EC 2.3.1.16
   CoA + 3-oxodocosanoyl-CoA => acetyl-CoA + icosanoyl-CoA  (peroxisome)
   Genes: YIL160C
   Evidence: PMID 12697341

266. acetyl-CoA C-acyltransferase (docosanoyl-CoA), EC 2.3.1.16
   CoA + 3-oxotetracosanoyl-CoA => acetyl-CoA + docosanoyl-CoA  (peroxisome)
   Genes: YIL160C
   Evidence: PMID 12697341

267. acetyl-CoA C-acyltransferase (cis-tetradec-7-enoyl-CoA), EC 2.3.1.16
   CoA + 3-oxo-cis-hexadec-9-enoyl-CoA => acetyl-CoA + cis-tetradec-7-enoyl-CoA  (peroxisome)
   Genes: YIL160C
   Evidence: PMID 12697341

268. acetyl-CoA C-acyltransferase (cis-dodec-5-enoyl-CoA), EC 2.3.1.16
   CoA + 3-oxo-cis-tetradec-7-enoyl-CoA => acetyl-CoA + cis-dodec-5-enoyl-CoA  (peroxisome)
   Genes: YIL160C
   Evidence: PMID 12697341

269. acetyl-CoA C-acyltransferase (cis-dec-3-enoyl-CoA), EC 2.3.1.16
   CoA + 3-oxo-cis-dodec-5-enoyl-CoA => acetyl-CoA + cis-dec-3-enoyl-CoA  (peroxisome)
   Genes: YIL160C
   Evidence: PMID 12697341

270. acetyl-CoA C-acyltransferase (cis-hexadec-7-enoyl-CoA), EC 2.3.1.16
   CoA + 3-oxo-cis-octadec-9-enoyl-CoA => acetyl-CoA + cis-hexadec-7-enoyl-CoA  (peroxisome)
   Genes: YIL160C
   Evidence: PMID 12697341

271. acetyl-CoA C-acyltransferase (cis-tetradec-5-enoyl-CoA), EC 2.3.1.16
   CoA + 3-oxo-cis-hexadec-7-enoyl-CoA => acetyl-CoA + cis-tetradec-5-enoyl-CoA  (peroxisome)
   Genes: YIL160C
   Evidence: PMID 12697341

272. acetyl-CoA C-acyltransferase (cis-dodec-3-enoyl-CoA), EC 2.3.1.16
   CoA + 3-oxo-cis-tetradec-5-enoyl-CoA => acetyl-CoA + cis-dodec-3-enoyl-CoA  (peroxisome)
   Genes: YIL160C
   Evidence: PMID 12697341